5-phospho-alpha-D-ribose 1-diphosphate:neamine phosphoribosyltransferase
KEGG reaction R08898
Also called: 5''-phosphoribostamycin:diphosphate phospho-alpha-D-ribosyltransferase

Equation:
5-Phospho-alpha-D-ribose 1-diphosphate + Neamine <=> Diphosphate + 5''-Phosphoribostamycin

Compounds:
  Diphosphate (C00013, H4P2O7)
  5-Phospho-alpha-D-ribose 1-diphosphate (C00119, C5H13O14P3)
  Neamine (C01441, C12H26N4O6)
  5''-Phosphoribostamycin (C18004, C17H35N4O13P)

Substrate-product pairs:
  Neamine / 5''-Phosphoribostamycin (RC00049)

Pathways:
  Neomycin, kanamycin and gentamicin biosynthesis (map00524)
  Biosynthesis of secondary metabolites (map01110)

Enzymes:
  neamine phosphoribosyltransferase (EC 2.4.2.49)

Orthologs:
  neamine phosphoribosyltransferase (btrL, neoM, K13554)

Cross-references:
  RHEA: 34046
